# PRELI domain containing
Organism: Homo sapiens
Source: HGNC, mainclass

Members (6):
- PRELID1, PRELID2, PRELID3A, PRELID3B, SEC14L1, SEC14L5